Curated chemical-gene interactions, Comparative Toxicogenomics Database
Organism: Homo sapiens

The compound results in increased activity of protein:
- ADRB2 (PMID 34601065)

Effects on cell and tissue processes:
- [the compound results in increased activity of ADRB2 protein] which results in increased positive regulation of CREB transcription factor activity, in HEK293 Cells (PMID 34601065)

Compound: 2-(4-(nitrophenyl)butan-2-ylamino)-1-(4-methoxyphenyl)ethanol (MeSH C000608765)
